Pathway: chorismate biosynthesis
Organism: Chloroflexus aurantiacus (strain ATCC 29364 / DSM 637 / Y-400-fl)

Class: Metabolic intermediate biosynthesis

Sub-pathway: chorismate from D-erythrose 4-phosphate and phosphoenolpyruvate
Step 6 of 7: 3-phosphoshikimate 1-carboxyvinyltransferase, gene aroA (Chy400_0062), UniProt B9LFL8, EC 2.5.1.19
  3-phosphoshikimate + phosphoenolpyruvate => 5-O-(1-carboxyvinyl)-3-phosphoshikimate + phosphate [RHEA:21256]
  Location: Cytoplasm
  Evidence for the pathway: by sequence model
Step 7 of 7: Chorismate synthase, gene aroC (Chy400_2720), UniProt B9LK59, EC 4.2.3.5
  5-O-(1-carboxyvinyl)-3-phosphoshikimate = chorismate + phosphate [RHEA:21020]
  Cofactors: FMNH2
  Evidence for the pathway: by sequence model
